TMEM173: innate immunity interactions
Curated in InnateDB. Organism: Homo sapiens.

Complex of 22 interactors (physical association). anti tag coimmunoprecipitation, epithelial cell, embryonic kidney cell line, PMID 21903422
Complex of 3 interactors (physical association). anti bait coimmunoprecipitation, fibroblast, fibrosarcoma cell line, PMID 22000020
Complex of 3 interactors (physical association). anti tag coimmunoprecipitation, epithelial cell, embryonic kidney cell line, PMID 20019757
Complex of 3 interactors (physical association). anti tag coimmunoprecipitation, epithelial cell, embryonic kidney cell line, PMID 26046437
DDX58 interacts with TMEM173 (physical association). anti tag coimmunoprecipitation, kidney cell line, PMID 18818105; coimmunoprecipitation, kidney cell line, PMID 18818105; anti tag coimmunoprecipitation, kidney cell line, PMID 18724357; coimmunoprecipitation, endothelial cell, umbilical vein endothelial cell line, PMID 18724357
IKBKE interacts with TMEM173 (physical association). anti tag coimmunoprecipitation, kidney cell line, PMID 18818105
IRF7 interacts with TMEM173 (physical association). anti tag coimmunoprecipitation, kidney cell line, PMID 18818105
MAVS interacts with TMEM173 (physical association). anti tag coimmunoprecipitation, kidney cell line, PMID 18818105; coimmunoprecipitation, kidney cell line, PMID 18818105; anti tag coimmunoprecipitation, kidney cell line, PMID 18724357; anti tag coimmunoprecipitation, kidney cell line, PMID 19416887; anti bait coimmunoprecipitation, kidney cell line, PMID 19416887; coimmunoprecipitation, epithelial cell, embryonic kidney cell line, PMID 20019757; anti bait coimmunoprecipitation, PMID 20080758; anti tag coimmunoprecipitation, epithelial cell, embryonic kidney cell line, PMID 22844514; anti tag coimmunoprecipitation, epithelial cell, embryonic kidney cell line, PMID 22911572; affinity chromatography technology, PMID 22908223; anti tag coimmunoprecipitation, PMID 23542348; affinity chromatography technology, PMID 24622840
Phosphorylation of TMEM173 by ULK1 (phosphorylation reaction; ULK1 as enzyme, TMEM173 as enzyme target). protein kinase assay, PMID 24119841
STAT6 interacts with TMEM173 (physical association). two hybrid, PMID 22000020
TBK1 interacts with TMEM173 (physical association). anti tag coimmunoprecipitation, kidney cell line, PMID 18818105; coimmunoprecipitation, kidney cell line, PMID 18818105; anti tag coimmunoprecipitation, kidney cell line, PMID 18724357; anti tag coimmunoprecipitation, kidney cell line, PMID 19416887; anti bait coimmunoprecipitation, kidney cell line, PMID 19416887; anti tag coimmunoprecipitation, epithelial cell, embryonic kidney cell line, PMID 21074459; affinity chromatography technology, PMID 21074459; affinity chromatography technology, PMID 21903422; anti tag coimmunoprecipitation, PMID 19433799; affinity chromatography technology, PMID 22745133; pull down, PMID 22394562; anti tag coimmunoprecipitation, PMID 23542348; affinity chromatography technology, PMID 24622840; anti tag coimmunoprecipitation, epithelial cell, embryonic kidney cell line, PMID 26199418
TICAM1 interacts with TMEM173 (physical association). pull down, epithelial cell, embryonic kidney cell line, PMID 27631700
TMEM173 interacts with ELF4 (physical association). anti tag coimmunoprecipitation, epithelial cell, cervical cancer cell line, PMID 24185615; anti bait coimmunoprecipitation, epithelial cell, cervical cancer cell line, PMID 24185615; comigration in sds page, epithelial cell, uterine cervix, PMID 24185615; coimmunoprecipitation, epithelial cell, uterine cervix, PMID 24185615
TMEM173 interacts with IFI16 (physical association). anti bait coimmunoprecipitation, monocyte, peripheral blood, PMID 20890285; anti tag coimmunoprecipitation, monocyte, peripheral blood, PMID 20890285; pull down, monocyte, peripheral blood, PMID 20890285
TMEM173 interacts with IFIT1 (physical association). anti tag coimmunoprecipitation, kidney cell line, PMID 19416887; anti bait coimmunoprecipitation, kidney cell line, PMID 19416887
TMEM173 interacts with IFIT2 (physical association). anti tag coimmunoprecipitation, kidney cell line, PMID 19416887; anti bait coimmunoprecipitation, kidney cell line, PMID 19416887
TMEM173 interacts with IRF3 (physical association). anti tag coimmunoprecipitation, kidney cell line, PMID 18818105; coimmunoprecipitation, kidney cell line, PMID 18818105; pull down, PMID 22394562; affinity chromatography technology, PMID 24622840
TMEM173 interacts with RNF5 (physical association). anti tag coimmunoprecipitation, kidney cell line, PMID 19285439; coimmunoprecipitation, kidney cell line, PMID 19285439; anti bait coimmunoprecipitation, embryonic kidney cell line, PMID 19285439; affinity chromatography technology, PMID 19285439
TMEM173 interacts with SSR2 (physical association). two hybrid, PMID 18724357; anti tag coimmunoprecipitation, kidney cell line, PMID 18724357
TMEM173 interacts with Trim56 (physical association). anti tag coimmunoprecipitation, epithelial cell, embryonic kidney cell line, PMID 21074459
TMEM173 physically associates with TMEM173 (physical association). anti tag coimmunoprecipitation, kidney cell line, PMID 18818105; anti tag coimmunoprecipitation, epithelial cell, embryonic kidney cell line, PMID 21074459; affinity chromatography technology, PMID 21074459; anti tag coimmunoprecipitation, PMID 23542348
TRAF3 interacts with TMEM173 (physical association). anti tag coimmunoprecipitation, kidney cell line, PMID 18818105; affinity chromatography technology, PMID 24622840
TRIM32 interacts with TMEM173 (physical association). affinity chromatography technology, PMID 22745133; anti tag coimmunoprecipitation, epithelial cell, embryonic kidney cell line, PMID 25505063
TRIM56 interacts with TMEM173 (physical association). affinity chromatography technology, PMID 21074459; anti tag coimmunoprecipitation, epithelial cell, embryonic kidney cell line, PMID 25505063
TSPAN6 interacts with TMEM173 (physical association). affinity chromatography technology, PMID 22908223; anti tag coimmunoprecipitation, epithelial cell, embryonic kidney cell line, PMID 22908223